kisspeptin-54
Type: peptide

Targets:
1. kisspeptin receptor [KISS1R] (agonist, full agonist, selective; pKi 8.8-9.5; human; PMID 11385580, 11457843)
2. kisspeptin receptor [Kiss1r] (agonist, full agonist; pKi 8.7; rat; PMID 11457843)